Relations of Homo sapiens SCEL in Comparative Toxicogenomics Database, through Pathway Commons
Gene-to-gene relations here were derived automatically, often by joining two papers through a shared chemical. They need not mean that one gene acts on the other.

SCEL has its expression controlled by NOG [PMID 27188386]; TGFB1 [PMID 30165855].
SCEL is affected by 17beta-estradiol [PMID 23019147, 30165855]; CGP 52608 [PMID 28238834]; Copper [PMID 20971185]; all-trans-retinoic acid [PMID 16249480]; aristolochic acid A [PMID 33212167]; benzo[a]pyrene [PMID 27901495]; bisphenol A [PMID 29275510, 32156529]; cadmium atom [PMID 21120746]; calcitriol [PMID 16002434]; copper(II) sulfate [PMID 19549813]; cylindrospermopsin [PMID 24921660]; dexamethasone [PMID 16144937]; diuron [PMID 24172598]; dorsomorphin [PMID 27188386]; ethylparaben [PMID 37690743]; genistein [PMID 23019147]; phenylmercury acetate [PMID 27188386]; sodium arsenite [PMID 28595984, 29361514, 34032870, 37682722]; valproic acid [PMID 27188386]; zoledronic acid [PMID 24714768].
SCEL is in a complex with RORA.